The Caltrin/Peptide YY (Caltrin) Family (TC 8.A.106)
====================================================

Transporter Classification Database family. Class 8: Accessory Factors Involved in Transport; subclass 8.A: Auxiliary transport proteins.

The Caltrin/Peptide YY (Caltrin/PYY) Family

Caltrin (calcium transport inhibitor) is a family of small and basic proteins of the mammalian seminal plasma which bind to sperm cells during ejaculation and inhibit the extracellular Ca2+ uptake, preventing the premature acrosomal exocytosis and hyperactivation when sperm cells ascend through the female reproductive tract. The binding of caltrin proteins to specific areas of the sperm surface suggests the existence of caltrin receptors, or precise protein-phospholipid arrangements in the sperm membrane, distributed in the regions where Ca2+ influx may take place (Grasso and Coronel 2017).

Ghrelin and peptide YY (PYY) are brain-gut peptides that have a variety of physiological functions and are involved in energy regulation (Li et al. 2011). Abnormalities in the expression and secretion of ghrelin and PYY are known to occur in lifestyle-related diseases including obesity, and the improvement of these abnormalities has become an important challenge. Exercise influences ghrelin and PYY concentrations by increasing PYY secretion although ghrelin levels vary with the study subject, timing of exercise, and duration of exercise (Li et al. 2011). Metformin, the cornerstone of the pharmacological therapy for type 2 diabetes mellitus (T2DM), belongs to the biguanide class of drugs and improves hepatic insulin resistance possibly by enhancing glucagon like peptide-1 (GLP-1) and peptide YY (PYY) secretion (Tavares Bello et al. 2018). GLP-1- and peptide-YY (PYY)-secreting L cells potentially have antidiabetic and antiobesity effects (Christiansen et al. 2018).